Polypeptide chain elongation in Wolbachia sp. subsp. Brugia malayi (strain TRS)

Class: Protein biosynthesis

Member: Elongation factor P, gene efp (Wbm0131), UniProt Q5GTF2
  Location: Cytoplasm
  Function: Involved in peptide bond synthesis. Stimulates efficient translation and peptide-bond synthesis on native or reconstituted 70S ribosomes in vitro. Probably functions indirectly by altering the affinity of the ribosome for aminoacyl-tRNA, thus increasing their reactivity as acceptors for peptidyl transferase.
  Evidence for the pathway: by sequence model
